Regulated entity: ZNF365
Type: protein
Organism: Homo sapiens
Identifier: Q70YC5
Protein name: Protein ZNF365

Curated causal relations that act on it:
1. TP53 (Cellular tumor antigen p53) increases the expression of ZNF365 by transcriptional regulation.
  Evidence (PMID 23776040; Homo sapiens): Here, analysis of p53-regulated genes activated in the setting of telomere dysfunction identified Zfp365 (ZNF365 in humans) as a direct p53 target that promotes genome stability  Our study identified ZNF365 as a necessary target whose activation by p53 in the presence of critically short telomeres contributes to genomic stability. We provide evidence that loss of ZNF365 leads to increased expression of CFS and dysfunctional telomeres, aberrant sister telomere recombination, and increased aneuploidy